1,4-dihydroxy-2-naphthoate biosynthesis in Aliivibrio fischeri (strain MJ11) (Vibrio fischeri)

Class: Quinol/quinone metabolism

Sub-pathway: 1,4-dihydroxy-2-naphthoate from chorismate
Step 4 of 7: o-succinylbenzoate synthase, gene menC (VFMJ11_1793), UniProt B5FFK8, EC 4.2.1.113
  (1R,6R)-6-hydroxy-2-succinyl-cyclohexa-2,4-diene-1-carboxylate = 2-succinylbenzoate + H2O [RHEA:10196]
  Cofactors: a divalent metal cation
  Evidence for the pathway: by sequence model
